Organism: Acinetobacter baumannii (strain ATCC 17978 / DSM 105126 / CIP 53.77 / LMG 1025 / NCDC KC755 / 5377)

Sub-pathway: betaine from betaine aldehyde
Step 1 of 1: Betaine aldehyde dehydrogenase, gene betB (A1S_0927), UniProt A3M365, EC 1.2.1.8
  betaine aldehyde + NAD(+) + H2O => glycine betaine + NADH + 2 H(+) [RHEA:15305]
  Cofactors: K(+)
  Evidence for the pathway: by sequence model

Pathway: betaine biosynthesis via choline pathway (amine and polyamine biosynthesis) in Acinetobacter baumannii (strain ATCC 17978 / DSM 105126 / CIP 53.77 / LMG 1025 / NCDC KC755 / 5377).
